Gasotransmitters in cancer: from pathophysiology to experimental therapy
Gasotransmitters in cancer: from pathophysiology to experimental therapy. Csaba Szabo. Nat Rev Drug Discov. ;15(3):185-203. PMC5319818, F1

[a | NO-mediated mechanisms of tumour cell killing by tumour-associated macrophages. Upregulation of inducible nitric oxide synthase (iNOS) in activated tumour-associated macrophages leads to the production of high local levels of NO. At the same time, macrophages also produce superoxide (O2–) from nicotinamide adenine dinucleotide phosphate (NADPH) oxidase and other cellular sources. Together, NO and superoxide form peroxynitrite (ONOO–), a reactive oxidant species. The resulting combination of nitrosative and oxidative stress can be cytostatic or cytotoxic to certain tumour cell types (the NO-associated component of cell killing is tumour-cell-type dependent). In susceptible tumour cells, the NO-mediated cell killing involves the inhibition of mitochondrial activity, DNA damage and activation of downstream pathways including such as the p53 and caspase activation pathways, culminating in tumour cell lysis. These mechanisms can be enhanced by various immunostimulatory therapies and/or by supplementation of L-arginine, the substrate of NOS. b | Pro-tumour effects of low levels of endogenously produced NO, carbon monoxide (CO) and hydrogen sulfide (H2S). Survival and proliferation of the tumour cell is stimulated by gasotransmitter production within the tumour. Within the tumour, induction of iNOS and consequently elevated levels of NO (top right), induction of haem oxygenase 1 (HO1) and elevated levels of CO (middle cancer cell on top of the right side of the graph) and/or induction of cystathionine-β-synthase (CBS) and elevated levels of H2S (bottom right) can exert pro-survival and pro-proliferative effects. Depending on the gasotransmitter, these signalling mechanisms can culminate in upregulation of fibroblast growth factor 2 (FGF2), activation of matrix metalloproteinases (MMPs), upregulation of tissue inhibitors of matrix metalloproteinases (TIMPs), activation of PI3K, and/or the stimulation of the inducible isoform of cyclooxygenase (COX2). In addition to tumour-autonomous effects, each gasotransmitter can diffuse out from the tumour cells and can stimulate intra- and peritumour angiogenesis through paracrine actions on endothelial cells, for instance by stimulating various pro-angiogenic pathways (including the cyclic GMP–protein kinase G (PKG) signalling pathway, activation of protein kinase C (PKC), RAF, extracellular signal-regulated kinase 1 (ERK1) and ERK2, and stabilization of hypoxia inducible factor 1α (HIF1α)). Although the signalling mechanisms are gasotransmitter- and condition-dependent, the ultimate result is the stimulation of peritumour angiogenesis and an increase in tumour blood flow.

Automatic matches of the figure's words to Homo sapiens gene names (unchecked): MT-CO2, HIF1A, FGF2, TIMP1
